Pathway figure: Aging exacerbates PD pathology through mitochondrial dysfunction and neuroinflammation
Paper: Unraveling Parkinson's disease: The mystery of mitochondria and the role of aging. Tingting Liu, et al. Genes Dis. 2026 Mar;13(2). PMC12719679, F3
Candidate Homo sapiens genes, from OCR of the figure and alias matching: LCN2, TREM2, IRF3, CGAS, NLRP3, CX3CR1, TBK1

Caption: Aging exacerbates PD pathology through mitochondrial dysfunction and neuroinflammation. (1) Mitochondrial failure, where aging reduces compensatory mtDNA replication, leads to ROS accumulation, respiratory chain damage (NADH/CoQ deficiency), and membrane potential collapse. These defects impair ATP production while increasing oxidative damage to lipids/proteins. (2) α-Synuclein aggregation is amplified by aging microglia through TREM2 down-regulation and TLR/NF-κB/NLRP3 activation, which promotes the release of inflammatory factor (e.g., IL-1β and TNF-α) and JNK/AP-1 pathway-mediated neuronal stress. (3) Astrocyte senescence, driven by the cGAS–STING–IRF3 axis and LCN2 up-regulation, creates a neurotoxic environment via endoplasmic reticulum stress and diminished antioxidant defenses (SOD/GPx/GSH depletion). Collectively, these processes form a vicious cycle: mitochondrial OXPHOS fragmentation and calcium dyshomeostasis accelerate neuronal damage, while microglial/astrocytic inflammation further propagates α-synuclein pathology, ultimately driving dopaminergic neurodegeneration
